Organism: Homo sapiens

Regulation collected from pathway and interaction resources:
- SRC (Proto-oncogene tyrosine-protein kinase Src) activates [this gene product] [PhosphoSite, SIGNOR; PMID 22203677]
- FOSB+JUN complex induces transcription of [this gene product] [ExTRI, NTNU.Curated; PMID 18472212]
- FOSB+JUNB complex induces transcription of [this gene product] [ExTRI, NTNU.Curated; PMID 18472212]
- FOSB+JUND complex induces transcription of [this gene product] [ExTRI, NTNU.Curated; PMID 18472212]
- FOSL1+JUN complex induces transcription of [this gene product] [ExTRI, NTNU.Curated; PMID 18472212]
- FOSL1+JUNB complex induces transcription of [this gene product] [ExTRI, NTNU.Curated; PMID 18472212]
- FOSL1+JUND complex induces transcription of [this gene product] [ExTRI, NTNU.Curated; PMID 18472212]
- FOSL2+JUN complex induces transcription of [this gene product] [ExTRI, NTNU.Curated; PMID 18472212]
- FOSL2+JUNB complex induces transcription of [this gene product] [ExTRI, NTNU.Curated; PMID 18472212]
- FOSL2+JUND complex induces transcription of [this gene product] [ExTRI, NTNU.Curated; PMID 18472212]
- FOS+JUN complex induces transcription of [this gene product] [ExTRI, NTNU.Curated; PMID 18472212]
- FOS+JUNB complex induces transcription of [this gene product] [ExTRI, NTNU.Curated; PMID 18472212]
- FOS+JUND complex induces transcription of [this gene product] [ExTRI, NTNU.Curated; PMID 18472212]
- JUN complex induces transcription of [this gene product] [ExTRI, NTNU.Curated; PMID 18472212]
- JUN (Transcription factor Jun) induces transcription of [this gene product] [NTNU.Curated; PMID 18472212]
- JUNB complex induces transcription of [this gene product] [ExTRI, NTNU.Curated; PMID 18472212]
- JUNB+JUND complex induces transcription of [this gene product] [ExTRI, NTNU.Curated; PMID 18472212]
- JUND complex induces transcription of [this gene product] [ExTRI, NTNU.Curated; PMID 18472212]
- JUN+JUNB complex induces transcription of [this gene product] [ExTRI, NTNU.Curated; PMID 18472212]
- JUN+JUND complex induces transcription of [this gene product] [ExTRI, NTNU.Curated; PMID 18472212]
- [this gene product] ([this gene product]) represses transcription of [this gene product] [ExTRI, NTNU.Curated; PMID 18472212]
- SP1 (Transcription factor Sp1) induces transcription of [this gene product] [ExTRI, GEREDB, NTNU.Curated; PMID 18472212]
- TFAP2A (Transcription factor AP-2-alpha) induces transcription of [this gene product] [ExTRI, NTNU.Curated; PMID 18472212]
- Phosphorylation at Tyr10 by SRC [PhosphoSite, SIGNOR; PMID 22203677]

Intercellular roles and location: intracellular

Target: KLF16
Identifier: Q9BXK1
Protein name: Krueppel-like factor 16